Mechanistic action of estrogen on mitochondrial biogenesis
The Estrogen–Mitochondria Axis in Bipolar Disorder: From Fluctuating Hormones to Failing Bioenergetics. Kassandra A. Zachos, et al. Biol Psychiatry Glob Open Sci. 2026 Jul;6(4). PMC13127198, F1

The mechanistic action of estrogen on mitochondrial biogenesis. The mechanism of action illustrated focuses on E2’s ability to mediate PGC-1α through the PI3K/AKT pathway, or directly, which ultimately downregulates NRF1 and TFAM, modulating mitochondrial biogenesis and mitophagy. AMPK, adenosine monophosphate–activated protein kinase; E2, estradiol; ER, estrogen receptor; NRF1, nuclear respiratory factor 1; PGC-1α, peroxisome proliferator-activated receptor gamma coactivator 1α; PI3k, phosphoinositide-3-kinase; PPAR, peroxisome proliferator-activated receptor; SIRT, sirtuin; TFAM, mitochondrial transcription factor A

Possible Homo sapiens genes, matched automatically to the figure's text: SIRT1, SIRT3, NRF1, TFAM
